Curated chemical-gene interactions, Comparative Toxicogenomics Database (part 1 of 4)
Organism: Homo sapiens

The compound results in increased expression of mRNA:
- ATF4, EGF, GABARAPL1, KLF6, KRAS, NR3C1, NUPR1, PDGFBB, PMAIP1, PSMA1, PSMA2, PSMA3, PSMA4, PSMA5, PSMA6, PSMA7, PSMB2, PSMB3, PSMB4, PSMB5, PSMB6, PSMB7, PSMB9, PSMC1, PSMC2, PSMC3, PSMC4, PSMC5, PSMC6, PSMD1, PSMD11, PSMD12, PSMD13, PSMD14, PSMD2, PSMD3, PSMD6, PSMD8, PSME4, SLC29A1, TP53 (PMID 31806706)
- BACH1, GCLM, GSR, GSTO1, GSTO2, NQO1 (PMID 33434570)
- AKR1B1, AKR1B10, AKR1C1, AKR1C3 (PMID 21215737)
- GCLC, HMOX1, NFE2L2, UBC (PMID 30186748)
- EDN1, PTGS2, VCAM1 (PMID 18457675)
- DDIT3, PPP1R15A (PMID 19135031)
- BIRC3 (PMID 24085292)
- BNIP3 (PMID 25446377)
- CXCL8 (PMID 12208513)
- ELAVL1 (PMID 23922739)
- GPX1 (PMID 32301004)
- GSTA2 (PMID 12446695)
- HNRNPA1 (PMID 34822839)
- IL6 (PMID 11893605)
- NOTCH1 (PMID 24497960)
- TXNRD1 (PMID 18550526)

The compound results in increased expression of protein:
- BACH1, GCLC, GCLM, GSR, NQO1 (PMID 33434570)
- MTOR, MYC, RPTOR (PMID 25897075)
- ADAM17, ATF6 (PMID 27638906)
- BIRC3, PTGS2 (PMID 24085292)
- ERN1, HSPA5 (PMID 19139269)
- ESR1, ESR2 (PMID 14702340)
- PDCD6IP, RCN2 (PMID 21692457)
- TNFRSF10A, TNFRSF10B (PMID 16287099)
- ARIH1 (PMID 25624349)
- ATF4 (PMID 14604972)
- BIRC5 (PMID 16328441)
- BMI1 (PMID 33157086)
- CCND1 (PMID 30703377)
- CDC73 (PMID 37350228)
- COMMD1 (PMID 23401744)
- DDIT3 (PMID 17912641)
- DIO2 (PMID 26004626)
- ELAVL1 (PMID 23922739)
- EPAS1 (PMID 35504338)
- ESRRA (PMID 34524571)
- FUNDC1 (PMID 32001317)
- GSTP1 (PMID 15863507)
- HIF1A (PMID 19254699)
- HMOX1 (PMID 35821281)
- HTRA2 (PMID 19763263)
- IL6 (PMID 11893605)
- KAT5 (PMID 28837777)
- LPIN1 (PMID 27345520)
- MCL1 (PMID 21750559)
- MTTP (PMID 34516972)
- NFE2L1 (PMID 33838154)
- NFE2L2 (PMID 12446695)
- NFKBIA (PMID 23423712)
- PGR (PMID 15218360)
- PINK1 (PMID 39442788)
- POU5F1 (PMID 24497960)
- PTEN (PMID 33256086)
- RBL1 (PMID 20100483)
- RBPJ (PMID 22302987)
- RXRA (PMID 22310326)
- SLC2A1 (PMID 17442736)
- SP3 (PMID 25068794)
- TP53 (PMID 10837373)
- VCP (PMID 15362974)
- ZFAND2A (PMID 24619424)

The compound results in decreased expression of mRNA:
- ANLN, ANXA2, BCAS2, CST5, CYP26A1, E2F2, ERBB2, ESR1, FOXM1, MIR122, MITF, PSMB10, PSME1, PSME2, RABL6, TMT1A, TNF, TRIB3 (PMID 31806706)
- ACTB, PPIA (PMID 15857753)
- PSMB5 (PMID 32301004)
- STS (PMID 24055520)

The compound results in increased ubiquitination of protein:
- BACH1, NFE2L2 (PMID 28645578)
- BAK1 (PMID 36346691)
- CEBPA (PMID 19662097)
- EPAS1 (PMID 22447124)
- HDAC2 (PMID 18421014)
- HMOX1 (PMID 35821281)
- LRRK2 (PMID 24942733)
- MCL1 (PMID 16109713)
- NR1I3 (PMID 24224465)
- PTEN (PMID 17684018)
- RARA (PMID 20945414)
- RBL1 (PMID 20100483)
- RELA (PMID 23401744)
- TARDBP (PMID 31780563)
- XIAP (PMID 31699976)

The compound results in decreased expression of protein:
- EGFR, ERBB2, ERBB3 (PMID 20332299)
- GPX1, PSMB5, SOD1 (PMID 32301004)
- AHR, ARNT (PMID 15899923)
- PLOD3, SET (PMID 21692457)
- ACE2 (PMID 27638906)
- BCL2L1 (PMID 16960866)
- CAV1 (PMID 19706615)
- PRKN (PMID 28688199)

The compound results in decreased degradation of protein:
- MCL1, PMAIP1 (PMID 20802529)
- ATP7B (PMID 21189263)
- CDKN1B (PMID 17283133)
- CTNNB1 (PMID 26990689)
- HIF1A (PMID 17764071)
- NOS3 (PMID 20229525)
- PPARGC1A (PMID 20860658)
- PTGES3 (PMID 19118525)
- RNF144B (PMID 29724995)
- SOCS3 (PMID 23782265)

The compound results in increased phosphorylation of protein:
- EIF2AK3, EIF2S1, ERN1 (PMID 27638906)
- AKT1, GSK3B (PMID 24085292)
- PRKCD (PMID 15707588)
- SNCA (PMID 33157086)

The compound results in increased activity of protein:
- CASP7, DDIT3 (PMID 19139269)
- HSF1, HSF2 (PMID 11893605)
- CHUK (PMID 24085292)
- PPARG (PMID 15707588)
- RELA (PMID 18457675)

The compound results in increased cleavage of protein:
- CASP3 (PMID 18790767)
- CTSD (PMID 27638906)
- PARP1 (PMID 15498850)
- XIAP (PMID 16287099)

The compound results in increased expression of protein modified form:
- EIF2S1 (PMID 22321511)
- HIF1A (PMID 17973296)
- MAP1LC3B (PMID 26409479)
- SRY (PMID 27576690)

The compound results in decreased degradation of protein mutant form:
- RBP3 (PMID 23486466)
- SLCO1B1 (PMID 31254566)
- SRY (PMID 27576690)

The compound affects the localization of protein:
- CANX (PMID 17912641)
- RELA (PMID 23423712)

The compound affects the expression of protein alternative form:
- CFLAR (PMID 17510429)
- PRKN (PMID 28688199)

The compound results in increased stability of protein:
- CYP1B1 (PMID 15486049)
- MARCHF6 (PMID 30545937)

The compound results in decreased expression of protein modified form:
- GSK3B, NFE2L2 (PMID 30703377)

The compound results in decreased susceptibility to protein:
- IGF2 (PMID 24055520)
- IL1B (PMID 14581482)

The compound results in decreased activity of protein:
- NR1I3 (PMID 24224465)
- RELA (PMID 15498850)

The compound results in increased localization of protein:
- AHR (PMID 12237327)

The compound results in increased secretion of protein:
- CXCL8 (PMID 16392133)

The compound results in increased hydroxylation of protein:
- EPAS1 (PMID 26735578)

The compound results in decreased secretion of protein:
- FN1 (PMID 11594554)

The compound affects the expression of protein:
- HAX1 (PMID 19763263)

The compound results in decreased expression of:
- MIR146A (PMID 32392329)

The compound results in decreased degradation of protein modified form:
- PML (PMID 26049103)

The compound results in increased ubiquitination of protein modified form:
- PTEN (PMID 17684018)

The compound results in decreased phosphorylation of protein:
- RPS6KB1 (PMID 31645432)

The compound results in increased expression of protein mutant form:
- SNCA (PMID 32489702)

The compound affects the phosphorylation of protein:
- STAT6 (PMID 12459556)

The compound results in increased stability of protein mutant form:
- UBQLN1 (PMID 24747970)

The compound results in increased expression of protein alternative form:
- XBP1 (PMID 27638906)

Interactions in context:
- the compound inhibits the reaction [CERS6 protein affects the expression of ABCB1 protein] (PMID 34915026)
- the compound promotes the reaction [indolo(3,2-b)carbazole results in increased expression of ABCG2 mRNA] (PMID 17077187)
- [Butyrates co-treated with the compound] affects the localization of ACE protein mutant form (PMID 20454656)
- [Butyrates co-treated with the compound] results in increased activity of ACE protein mutant form (PMID 20454656)
- ATF6 protein affects the reaction [the compound results in decreased expression of ACE2 protein] (PMID 27638906)
- ERN1 protein affects the reaction [the compound results in decreased expression of ACE2 protein] (PMID 27638906)
- the compound inhibits the reaction [Lithium Chloride results in decreased stability of ACHE protein] (PMID 22944069)
- the compound inhibits the reaction [Lithium Chloride results in increased degradation of ACHE protein] (PMID 22944069)
- 4-methylumbelliferone 8-carbaldehyde inhibits the reaction [the compound results in increased expression of ADAM17 protein] (PMID 27638906)
- 4-phenylbutyric acid inhibits the reaction [the compound results in increased expression of ADAM17 protein] (PMID 27638906)
- AHR protein affects the reaction [[TNF protein co-treated with alpinetin co-treated with the compound] results in increased ubiquitination of SUV39H1 protein] (PMID 31676321)
- the compound affects the reaction [beta-hexachlorocyclohexane affects the expression of AHR protein] (PMID 33207735)
- the compound inhibits the reaction [6-formylindolo(3,2-b)carbazole results in decreased expression of AHR protein] (PMID 37217010)
- the compound inhibits the reaction [AHR protein results in decreased expression of VIM protein] (PMID 27752740)
- the compound inhibits the reaction [Cycloheximide results in decreased expression of AHR protein] (PMID 15385644)
- the compound inhibits the reaction [Diethylhexyl Phthalate inhibits the reaction [AHR protein results in increased expression of ESR1 protein]] (PMID 34801851)
- the compound inhibits the reaction [geldanamycin results in decreased expression of AHR protein] (PMID 20057149)
- the compound inhibits the reaction [herbimycin results in decreased expression of AHR protein] (PMID 20057149)
- the compound inhibits the reaction [monorden results in decreased expression of AHR protein] (PMID 20057149)
- the compound inhibits the reaction [tanespimycin results in decreased expression of AHR protein] (PMID 37217010)
- the compound inhibits the reaction [Tetrachlorodibenzodioxin results in decreased expression of AHR protein] (PMID 20057149)
- the compound inhibits the reaction [Tetrachlorodibenzodioxin results in increased degradation of AHR protein] (PMID 10922479, 15899923, 16891617)
- the compound inhibits the reaction [Tetrachlorodibenzodioxin results in increased degradation of and affects the localization of AHR protein] (PMID 10497241)
- the compound inhibits the reaction [Tetrachlorodibenzodioxin results in increased degradation of and results in decreased expression of AHR protein] (PMID 15385644)
- the compound promotes the reaction [AHR protein binds to VIM protein] (PMID 27752740)
- the compound promotes the reaction [Salicylic Acid inhibits the reaction [AKR1C1 protein results in decreased susceptibility to Cisplatin]] (PMID 23165153)
- the compound promotes the reaction [tolfenamic acid inhibits the reaction [AKR1C3 protein results in decreased susceptibility to Cisplatin]] (PMID 23165153)
- AKT1 protein modified form inhibits the reaction [[the compound co-treated with dihydromyricetin] results in increased ubiquitination of BIRC5 protein] (PMID 36807944)
- the compound affects the reaction [sodium arsenite affects the expression of AKT1 protein] (PMID 33256086)
- the compound inhibits the reaction [tubocapsenolide A results in increased degradation of AKT1 protein] (PMID 18442981)
- the compound inhibits the reaction [decursin results in increased degradation of AR protein] (PMID 17723170)
- the compound inhibits the reaction [isobavachin results in decreased expression of and results in increased degradation of AR protein] (PMID 37019376)
- the compound inhibits the reaction [Niclosamide results in decreased expression of and results in increased degradation of AR protein alternative form] (PMID 24740322)
- the compound inhibits the reaction [sulforaphane results in decreased expression of AR protein] (PMID 19805354)
- the compound inhibits the reaction [Testosterone results in increased expression of AR mRNA] (PMID 12376534)
- the compound inhibits the reaction [trichostatin A results in decreased expression of AR protein] (PMID 19805354)
- 2-morpholin-4-yl-6-thianthren-1-yl-pyran-4-one inhibits the reaction [the compound results in increased expression of ARIH1 protein] (PMID 25624349)
- the compound inhibits the reaction [Curcumin results in increased degradation of ARNT protein] (PMID 16880289)
- 4-phenylbutyric acid inhibits the reaction [the compound results in increased expression of ATF6 protein] (PMID 27638906)
- ATF6 protein affects the reaction [the compound results in increased cleavage of CTSD protein] (PMID 27638906)
- the compound promotes the reaction [ATG13 protein results in decreased expression of SQSTM1 protein] (PMID 27629431)
- the compound promotes the reaction [ATG7 protein results in decreased expression of SQSTM1 protein] (PMID 27629431)
- ATP13A2 protein results in decreased susceptibility to the compound analog (PMID 22847264)
- the compound inhibits the reaction [Troglitazone results in decreased expression of ATP5F1B mRNA] (PMID 20860658)
- [the compound co-treated with Nocodazole] results in increased expression of and results in increased phosphorylation of AURKA protein (PMID 24976383)
- MLN8054 inhibits the reaction [[the compound co-treated with Nocodazole] results in increased phosphorylation of AURKA protein] (PMID 24976383)
- 4-(4-(N-benzoylamino)anilino)-6-methoxy-7-(3-(1-morpholino)propoxy)quinazoline inhibits the reaction [[the compound co-treated with Nocodazole] results in increased phosphorylation of AURKB protein] (PMID 24976383)
- [the compound co-treated with Nocodazole] results in increased phosphorylation of AURKB protein (PMID 24976383)
- 2-tert-butylhydroquinone promotes the reaction [the compound results in increased ubiquitination of BACH1 protein] (PMID 28645578)
- [the compound co-treated with Hemin] affects the localization of BACH1 protein (PMID 33434570)
- [the compound co-treated with Hemin] results in increased expression of BACH1 protein (PMID 33434570)
- the compound inhibits the reaction [tetrachlorobenzoquinone results in increased degradation of BACH1 protein] (PMID 27393035)
- [Hemin co-treated with the compound] results in increased expression of BACH1 mRNA (PMID 33434570)
- hydroquinone promotes the reaction [the compound results in increased ubiquitination of BACH1 protein] (PMID 28645578)
- quinone promotes the reaction [the compound results in increased ubiquitination of BACH1 protein] (PMID 28645578)
- BAG2 protein inhibits the reaction [the compound results in increased expression of PINK1 protein] (PMID 39442788)
- the compound inhibits the reaction [Staurosporine results in increased degradation of BAG3 protein] (PMID 19352495)
- the compound inhibits the reaction [Arachidonic Acid affects the localization of BAX protein] (PMID 19540902)
- the compound results in decreased degradation of and results in increased expression of BAX protein (PMID 15782132)
- the compound inhibits the reaction [[Ascorbic Acid co-treated with Zinc Acetate co-treated with motexafin gadolinium] results in decreased expression of BBC3 protein] (PMID 20530418)
- the compound inhibits the reaction [Arachidonic Acid results in decreased expression of BCL2 protein] (PMID 19540902)
- the compound promotes the reaction [evodiamine results in increased cleavage of BCL2 protein] (PMID 20005289)
- the compound promotes the reaction [trimethyltin chloride results in decreased expression of BCL2 protein] (PMID 23423712)
- the compound inhibits the reaction [Arachidonic Acid results in decreased expression of BCL2L1 protein] (PMID 19540902)
- the compound inhibits the reaction [Arsenic Trioxide results in increased degradation of BCL2L11 protein] (PMID 36509116)
- the compound inhibits the reaction [BIRC2 protein results in increased degradation of SOD1 protein mutant form] (PMID 27773815)
- the compound inhibits the reaction [BIRC3 protein results in increased degradation of SOD1 protein mutant form] (PMID 27773815)
- the compound inhibits the reaction [Tetradecanoylphorbol Acetate results in increased expression of BIRC3 mRNA] (PMID 14527959)
- [the compound co-treated with dihydromyricetin] results in increased ubiquitination of BIRC5 protein (PMID 36807944)
- [the compound co-treated with MK 2206] results in increased ubiquitination of BIRC5 protein (PMID 36807944)
- the compound inhibits the reaction [Capsaicin results in decreased expression of BIRC5 protein] (PMID 19939880)
- the compound inhibits the reaction [dihydromyricetin results in decreased expression of BIRC5 protein] (PMID 36807944)
- the compound inhibits the reaction [(+)-JQ1 compound results in decreased expression of BIRC5 protein] (PMID 23872705)
- the compound inhibits the reaction [[pifithrin co-treated with Topotecan] results in increased degradation of BIRC5 protein] (PMID 19812371)
- the compound inhibits the reaction [Quercetin results in decreased expression of BIRC5 protein] (PMID 17548900)
- the compound results in decreased susceptibility to [Oxaliplatin results in decreased expression of BIRC5 protein] (PMID 20708607)
- [Arsenic Trioxide co-treated with the compound] results in decreased expression of BNIP3 mRNA (PMID 25446377)
- Arsenic Trioxide inhibits the reaction [the compound results in increased expression of BNIP3 mRNA] (PMID 25446377)
- the compound promotes the reaction [Valproic Acid results in increased expression of BNIP3 mRNA] (PMID 25446377)
- the compound inhibits the reaction [ARV-825 results in increased degradation of BRD4 protein] (PMID 26051217)
- the compound inhibits the reaction [BRD4 mutant form affects the localization of RELA protein] (PMID 23686307)
- 4-phenylbutyric acid inhibits the reaction [the compound results in increased cleavage of CASP3 protein] (PMID 27638906)
- [Arsenic Trioxide co-treated with the compound] results in increased cleavage of CASP3 protein (PMID 25449439)
- the compound promotes the reaction [evodiamine results in increased activity of and results in increased cleavage of CASP3 protein] (PMID 20005289)
- the compound results in increased cleavage of and results in increased activity of CASP3 protein (PMID 15498850)
- [XBP1 mutant form co-treated with the compound] promotes the reaction [Tobacco Smoke Pollution analog results in increased cleavage of CASP3 protein] (PMID 25568320)
- the compound results in increased cleavage of and results in increased activity of CASP8 protein (PMID 15498850)
- the compound results in increased cleavage of and results in increased activity of CASP9 protein (PMID 15498850)
- CAT protein inhibits the reaction [[SOD2 protein co-treated with the compound] results in decreased expression of HDAC2 protein] (PMID 24973648)
- [the compound results in increased expression of NFE2L2 protein] which results in increased expression of CBR3 mRNA (PMID 20806931)
- the compound inhibits the reaction [Chloroquine results in increased expression of CCL2 mRNA] (PMID 15139008)
- the compound inhibits the reaction [IL1A protein results in increased secretion of CCL2 protein] (PMID 11230753)
- the compound inhibits the reaction [TNF protein results in increased expression of CCL2 mRNA] (PMID 11698246)
- the compound inhibits the reaction [TNF protein results in increased expression of CCL2 protein] (PMID 11698246)
- the compound inhibits the reaction [TNF protein results in increased secretion of CCL2 protein] (PMID 11230753)
- the compound promotes the reaction [arsenite results in increased ubiquitination of CCNB1 protein] (PMID 17373649)
- the compound inhibits the reaction [1-Methyl-4-phenylpyridinium results in decreased expression of CCND1 protein] (PMID 15247282)
- the compound inhibits the reaction [2,4,5,2',4',5'-hexachlorobiphenyl results in decreased expression of CCND1 protein] (PMID 20394812)
- the compound inhibits the reaction [3,3'-diindolylmethane analog results in decreased expression of CCND1 protein] (PMID 16051428)
- the compound inhibits the reaction [alopestatin metabolite results in decreased expression of CCND1 protein] (PMID 16525630)
- the compound inhibits the reaction [Carbamazepine results in decreased expression of CCND1 mRNA] (PMID 16965676)
- the compound inhibits the reaction [Carbamazepine results in decreased expression of CCND1 protein] (PMID 16965676)
- the compound inhibits the reaction [deguelin results in decreased expression of CCND1 protein] (PMID 21472727)
- the compound inhibits the reaction [Drugs, Chinese Herbal results in decreased expression of CCND1 protein] (PMID 28548306)
- the compound inhibits the reaction [kahweol results in decreased expression of CCND1 protein] (PMID 27424123)
- the compound inhibits the reaction [lysocellin results in decreased expression of CCND1 protein] (PMID 16525630)
- the compound inhibits the reaction [nickel chloride results in decreased expression of and results in increased degradation of CCND1 protein] (PMID 18792914)
- the compound inhibits the reaction [nickel chloride results in decreased phosphorylation of CCND1 protein] (PMID 18792914)
- the compound inhibits the reaction [Tetrachlorodibenzodioxin results in increased expression of CD36 protein] (PMID 36534932)
- the compound inhibits the reaction [Cadmium Chloride results in increased degradation of CDC20 protein] (PMID 20054826)
- the compound inhibits the reaction [bruceantinol results in decreased expression of CDK2 protein] (PMID 38608999)
- the compound inhibits the reaction [bruceantinol results in decreased expression of CDK4 protein] (PMID 38608999)
- the compound inhibits the reaction [bruceantinol results in decreased expression of CDK6 protein] (PMID 38608999)
- the compound inhibits the reaction [NSC606985 results in decreased expression of CEBPA protein] (PMID 19662097)
- the compound results in increased expression of and results in increased localization of CEBPB protein (PMID 11779194)
- Quercetin inhibits the reaction [the compound results in increased expression of and results in increased localization of CEBPB protein] (PMID 11779194)
- the compound results in increased expression of and results in increased localization of CEBPD protein (PMID 11779194)
- Quercetin inhibits the reaction [the compound results in increased expression of and results in increased localization of CEBPD protein] (PMID 11779194)
- the compound promotes the reaction [Tretinoin results in increased expression of CEBPE protein] (PMID 20945414)
- the compound inhibits the reaction [alvocidib results in decreased expression of CFLAR protein] (PMID 16951203)
- the compound inhibits the reaction [(+)-JQ1 compound results in decreased expression of CFLAR protein] (PMID 26415225)
- the compound inhibits the reaction [Quercetin results in decreased expression of CFLAR protein alternative form] (PMID 18980244)
- the compound inhibits the reaction [shogaol results in decreased expression of CFLAR protein modified form] (PMID 25619640)
- the compound promotes the reaction [5-butyl-7-chloro-6-hydroxybenzo(c)quinolizinium inhibits the reaction [CFTR protein mutant form inhibits the reaction [[Colforsin co-treated with Genistein] results in increased transport of Iodides]]] (PMID 18230692)
- the compound promotes the reaction [miglustat inhibits the reaction [CFTR protein mutant form inhibits the reaction [[Colforsin co-treated with Genistein] results in increased transport of Iodides]]] (PMID 18230692)
- the compound promotes the reaction [miglustat results in increased activity of CFTR protein mutant form] (PMID 18230692)
- the compound inhibits the reaction [9,10-phenanthrenequinone results in decreased expression of and affects the localization of CLDN5 protein] (PMID 34391839)
- the compound inhibits the reaction [Gemcitabine results in increased expression of CNR1 mRNA] (PMID 21525939)
- the compound inhibits the reaction [Gemcitabine results in increased expression of CNR2 mRNA] (PMID 21525939)
- the compound affects the reaction [bruceine D affects the reaction [Oxygen deficiency affects the expression of CTNNB1 protein]] (PMID 34900531)
- the compound inhibits the reaction [arctigenin results in decreased expression of CTNNB1 protein] (PMID 20510325)
- the compound inhibits the reaction [Aspirin results in increased ubiquitination of CTNNB1 protein] (PMID 16878161)
- the compound inhibits the reaction [deguelin results in decreased expression of CTNNB1 protein] (PMID 21472727)
- the compound inhibits the reaction [deguelin results in increased degradation of CTNNB1 protein] (PMID 21472727)
- the compound inhibits the reaction [Drugs, Chinese Herbal results in decreased expression of CTNNB1 protein] (PMID 28548306)
- the compound inhibits the reaction [GW 4064 results in decreased expression of CTNNB1 protein] (PMID 38216027)
- the compound inhibits the reaction [quinocetone results in decreased expression of CTNNB1 protein] (PMID 28343033)
- the compound inhibits the reaction [RASSF5 protein results in decreased expression of CTNNB1 protein] (PMID 25217643)
- the compound inhibits the reaction [sulindac sulfide results in decreased expression of CTNNB1 protein] (PMID 14555707)
- the compound inhibits the reaction [sulindac sulfone results in decreased expression of CTNNB1 protein] (PMID 14555707)
- the compound inhibits the reaction [Vitamin A results in decreased expression of CTNNB1 protein] (PMID 17219422)
- the compound promotes the reaction [Nitroglycerin results in increased degradation of CTNNB1 protein] (PMID 17030184)
- the compound results in increased expression of and affects the localization of CTNNB1 protein (PMID 31115591)
- thymoquinone inhibits the reaction [the compound results in decreased degradation of CTNNB1 protein] (PMID 32112862)
- 4-phenylbutyric acid inhibits the reaction [the compound results in increased cleavage of CTSD protein] (PMID 27638906)
- ERN1 protein affects the reaction [the compound results in increased cleavage of CTSD protein] (PMID 27638906)
- CUL2 protein affects the reaction [the compound results in increased ubiquitination of MAF1 protein] (PMID 31645432)
- the compound inhibits the reaction [TNF protein results in increased expression of CX3CL1 mRNA] (PMID 11698246)
- the compound inhibits the reaction [TNF protein results in increased expression of CXCL1 mRNA] (PMID 11698246)
- the compound inhibits the reaction [TNF protein results in increased expression of CXCL1 protein] (PMID 11698246)
- Acetylcysteine inhibits the reaction [the compound results in increased expression of CXCL8 mRNA] (PMID 12208513)
- Antimycin A inhibits the reaction [the compound results in increased expression of CXCL8 mRNA] (PMID 12208513)
- the compound inhibits the reaction [Chloroquine results in increased expression of CXCL8 mRNA] (PMID 15139008)
- the compound inhibits the reaction [Titanium results in increased secretion of CXCL8 protein] (PMID 16392133)

Compound: benzyloxycarbonylleucyl-leucyl-leucine aldehyde (MeSH C072553)
